Pathway: coenzyme A biosynthesis
Organism: Escherichia coli (strain SE11)

Class: Cofactor biosynthesis

Sub-pathway: CoA from (R)-pantothenate
Step 4 of 5: Phosphopantetheine adenylyltransferase, gene coaD (ECSE_3914), UniProt B6I3L1, EC 2.7.7.3
  (R)-4'-phosphopantetheine + ATP + H(+) = 3'-dephospho-CoA + diphosphate [RHEA:19801]
  Cofactors: Mg(2+)
  Location: Cytoplasm
  Function: Reversibly transfers an adenylyl group from ATP to 4'-phosphopantetheine, yielding dephospho-CoA (dPCoA) and pyrophosphate.
  Evidence for the pathway: by sequence model
